Caption: In normal conditions, PCs use glucose as a primary energy resource, which is metabolized to pyruvate via the glycolysis pathway, which involves the glycolytic enzyme NSE (NSE promoter is ON). The pyruvate is oxidized and enters the tricarboxylic (TCA) cycle in the mitochondria to generate ATP. In the traumatic brain injury, high amounts of glutamate are released from injured cells, which in turn excites neurons to further release the glutamate. The excess amount of extracellular glutamate is taken up by BG that were activated by cytokines released from activated microglia. In the activated BG, the NSE promoter is activated to produce the NSE, which converts glucose into lactate, with the subsequent transfer of lactate to neurons (astrocyte-neuron lactate shuttle). The lactate inhibits glycolysis in the PCs through hydroxycarboxylic acid receptor 1 (HCA1), leading to suppression of the NSE promoter activity in PCs and facilitating lactate metabolization into pyruvate.
Paper: Inflammation-induced reversible switch of the neuron-specific enolase promoter from Purkinje neurons to Bergmann glia. Yusuke Sawada, et al. Sci Rep. 2016;6:27758. PMC4904196, F8
Pathway figure: Inflammation-induced reversible switch of the neuron-specific enolase promoter from Purkinje neurons to Bergmann glia
